dodecanoate + H2O2 = 2-hydroxydodecanoate + H2O
Rhea reaction RHEA:57476

Participants:
- dodecanoate: CHEBI:18262; formula C12H23O2, charge -1; SMILES CCCCCCCCCCCC(=O)[O-]
- H2O2 [hydrogen peroxide]: CHEBI:16240; formula H2O2, charge 0; SMILES OO
- 2-hydroxydodecanoate: CHEBI:141772; formula C12H23O3, charge -1; SMILES CCCCCCCCCCC(O)C(=O)[O-]
- H2O [water]: CHEBI:15377; formula H2O, charge 0; SMILES O
Reaction SMILES (left to right): CCCCCCCCCCCC(=O)[O-].[H]OO[H]>>CCCCCCCCCCC(O)C(=O)[O-].[H]O[H]
Status: approved, chemically balanced.
Specific form of: a 1,2-saturated fatty acid + H2O2 = a 2-hydroxy fatty acid + H2O (RHEA:48360)

Enzymes curated in Swiss-Prot (1 proteins, 1 organisms):
- Bacillus methanolicus (strain MGA3 / ATCC 53907): cypC, Fatty-acid peroxygenase (I3DZK9; experimental; PMID:30119014)

Literature: PMID:30119014
